Zinc metalloproteinase partitagin (UniProt P85975, HMDBP13505)

Organism: Hippasa partita
EC: 3.4.24.-
Specific function: Zinc metalloproteinase that causes hemorrhage in mice following intradermal injection and impairs hemostasis in its prey. In skin tissues, it degrades components of the basement membrane surrounding blood vessels and capillaries. In muscle tissue, it degrades the extracellular matrix, thus causing muscle necrosis. However, it lacks direct toxicity on myocytes. Hydrolyzes alpha-2 chain (COL4A2) of type IV collagen more slowly than the alpha-1 chain (COL4A1). Hydrolyzes fibronectin (FN1). It also impairs hemostasis by acting on fibrin(ogen) and platelets. Shows fibrinolytic activity, with a selective degradation of gamma-dimer (FGG). Shows fibrinogenolytic activity by preferentially cleaving the Bbeta chain, and later gamma-chain. Aalpha-chain remains resistant to proteolytic digestion. Weakly inhibits collagen-triggered platelet aggregation of human plasma rich platelet.

Associated metabolites:
Fibrin

Gene Ontology:
Biological process: envenomation resulting in blood vessel extracellular matrix damage, causing hemorrhagic damage in other organism; negative regulation of blood coagulation in other organism; proteolysis in other organism
Cellular component: extracellular region
Molecular function: zinc ion binding; metallopeptidase activity; metalloendopeptidase activity; toxin activity

References:
PMID 17555860, PMID 21150580